7,8-dihydroneopterin triphosphate biosynthesis in Brucella melitensis biotype 1 (strain ATCC 23456 / CCUG 17765 / NCTC 10094 / 16M)

Class: Cofactor biosynthesis

Sub-pathway: 7,8-dihydroneopterin triphosphate from GTP
Step 1 of 1: GTP cyclohydrolase 1, gene folE (BMEI0910), UniProt Q8YH94, EC 3.5.4.16
  GTP + H2O = 7,8-dihydroneopterin 3'-triphosphate + formate + H(+) [RHEA:17473]
  Evidence for the pathway: by sequence model
